Organism: Homo sapiens

Regulation collected from pathway and interaction resources:
- IL18R1 (Interleukin-18 receptor 1) acts on [this gene product] [Cellinker; PMID 32589946]
- LILRA1 (Leukocyte immunoglobulin-like receptor subfamily A member 1) acts on [this gene product] [Cellinker; PMID 32589946]
- LILRA3 (Leukocyte immunoglobulin-like receptor subfamily A member 3) acts on [this gene product] [Cellinker; PMID 32589946]
- LRRC4 (Leucine-rich repeat-containing protein 4) acts on [this gene product] [Cellinker; PMID 32589946]
- hsa-miR-1-3p targets the mRNA of [this gene product] [miRecords; PMID 15685193]
- hsa-miR-193a-5p targets the mRNA of [this gene product] [miRTarBase; PMID 34671432]

Intercellular roles and location: adhesion, cell adhesion, cell surface, intracellular, plasma membrane, plasma membrane transmembrane, receptor, transmembrane, transmembrane predicted

Target: NETO2
Identifier: Q8NC67
Protein name: Neuropilin and tolloid-like protein 2